AGA1 (SGD:S000005327)
GO-CAM causal activity model. Organism: Saccharomyces cerevisiae S288C.

Annotated activities:
- AGA1 has cell adhesion molecule binding [PMID 7957044]
- AGA1 acts in agglutination involved in conjugation with cellular fusion [PMID 2072914]
Other statements:
- AGA1 (located in cell periphery) [PMID 26928762]
- AGA1 (located in fungal-type cell wall) [PMID 2072914]